Signaling pathways involved in the downregulation of NPC2 in HSCs
Niemann-Pick Type C2 Protein Regulates Free Cholesterol Accumulation and Influences Hepatic Stellate Cell Proliferation and Mitochondrial Respiration Function. Yuan-Hsi Wang, et al. Int J Mol Sci. 2018 Jun;19(6):1678. PMC6032364, F6

Schematic diagram of the signaling pathways involved in the downregulation of NPC2 in HSCs. Knockdown NPC2 in HSCs resulted in free cholesterol accumulation and enhanced the PDGF-BB-induced HSC proliferation by increasing the downstream proteins of MAPK and AKT phosphorylation. In addition, the mitochondrial respiration function was also impaired. ×, NPC2 downregulation. Black arrows, pathway signals. Red arrows and plus sign, proposed signals.
